# D-arabitol degradation (DARABITOLUTIL-PWY)

Organism: Pseudomonas aeruginosa PAO1
Source: PAMDB

## Proteins
xylulose kinase (mtlY, PA2343)

## Metabolites
ATP; D-xylulose+5-phosphate; ADP; NAD+; D-arabitol; D-xylulose; NADH; H+